Relations of Homo sapiens MTHFD2L in KEGG, through Pathway Commons
These relations were computed from reaction records, so a cited paper may support only one of the underlying steps.

MTHFD2L catalyses a step that precedes the step catalysed by GLDC.